Relations of Homo sapiens EIF1AY in Comparative Toxicogenomics Database, through Pathway Commons
Gene-to-gene relations here were derived automatically, often by joining two papers through a shared chemical. They need not mean that one gene acts on the other.

EIF1AY has its state changed by AQP7 [PMID 11972053, 32406909]; AQP9 [PMID 11972053, 19341753, 32406909]; AS3MT [PMID 28537708, 32406909]; CTSL [PMID 23968587, 32406909]; GSTO1 [PMID 16930657, 32406909]; OGA; PNP [PMID 12928150, 19248796, 32406909]; SLCO1B1 [PMID 16479312, 32406909].
EIF1AY is affected by 17beta-hydroxy-5alpha-androstan-3-one [PMID 16631469]; Arsenic Trioxide [PMID 20458559]; Cuprizon [PMID 34122009]; Gold [PMID 25523186]; Lactic Acid [PMID 30851411]; arsenite(3-) [PMID 23974009, 32406909]; benzatropine [PMID 34122009]; benzo[a]pyrene [PMID 27901495]; bisphenol A [PMID 37567409]; cannabidiol [PMID 34122009]; chromium atom [PMID 21437242]; cyclosporin A [PMID 27989131]; dicrotophos [PMID 28302478]; enzyme inhibitor [PMID 23301498]; hydralazine [PMID 17183730]; hydrogen peroxide [PMID 20044591]; piroxicam [PMID 21858171]; potassium chromate [PMID 22714537]; temozolomide [PMID 31758290]; valproic acid [PMID 17183730].
EIF1AY is in a complex with G3BP1.